Subunit: YBX2
Organism: Homo sapiens

Complexes listed under this subunit:
1. YBX2 x3 [PDB; PDB:7f3j, PDB:7f3i]